MNXR204696: reaction in the MetaNetX namespace

Reaction: estrone 3-O-(beta-D-glucuronate) + H2O = D-glucuronate + estrone
Mass and charge balanced.
Compounds:
- estrone 3-O-(beta-D-glucuronate) (MNXM1104134; chebi:136634), C24H29O8, charge -1, SMILES C[C@]12CC[C@@H]3C4=C(C=C(O[C@@H]5O[C@H](C(=O)[O-])[C@@H](O)[C@H](O)[C@H]5O)C=C4)CC[C@H]3[C@@H]1CCC2=O
- H2O (WATER; mnx:WATER), H2O, charge 0, SMILES [H]O[H]
- D-glucuronate (MNXM1105765; chebi:58720), C6H9O7, charge -1, SMILES O=C([O-])[C@H]1OC(O)[C@H](O)[C@@H](O)[C@@H]1O
- estrone (MNXM734122; chebi:17263), C18H22O2, charge 0, SMILES C[C@]12CC[C@@H]3C4=C(C=C(O)C=C4)CC[C@H]3[C@@H]1CCC2=O

The same reaction in each source database:
- VMH ESTRONEGLC_GLCAASE: Water + estrone 3-glucosiduronic acid => h + D-glucuronate + estrone
- VMH ESTRONEGLC_GLCAASEe: Water + estrone 3-glucosiduronic acid => D-glucuronate + h + estrone
- VMH ESTRONEGLC_GLCAASEepp: Water + estrone 3-glucosiduronic acid => D-glucuronate + h + estrone
